Proto-oncogene c-Fos (gene FOS, UniProt P01100, HMDBP14541); also called Cellular oncogene fos, G0/G1 switch regulatory protein 7

Organism: Homo sapiens
Specific function: Nuclear phosphoprotein which forms a tight but non-covalently linked complex with the JUN/AP-1 transcription factor. In the heterodimer, FOS and JUN/AP-1 basic regions each seems to interact with symmetrical DNA half sites. On TGF-beta activation, forms a multimeric SMAD3/SMAD4/JUN/FOS complex at the AP1/SMAD-binding site to regulate TGF-beta-mediated signaling. Has a critical function in regulating the development of cells destined to form and maintain the skeleton. It is thought to have an important role in signal transduction, cell proliferation and differentiation. In growing cells, activates phospholipid synthesis, possibly by activating CDS1 and PI4K2A. This activity requires Tyr-dephosphorylation and association with the endoplasmic reticulum.
Domains: bZIP_1 (PF00170)

Pathways:
Amphetamine addiction (map05031); Apoptosis (map04210); B cell receptor signaling pathway (map04662); Breast cancer (map05224); cAMP signaling pathway (map04024); Chagas disease (map05142); Chemical carcinogenesis - reactive oxygen species (map05208); Chemical carcinogenesis - receptor activation (map05207); Choline metabolism in cancer (map05231); Cholinergic synapse (map04725); Circadian entrainment (map04713); Colorectal cancer (map05210); Coronavirus disease - COVID-19 (map05171); Dopaminergic synapse (map04728); Endocrine resistance (map01522); Estrogen signaling pathway (map04915); Fluid shear stress and atherosclerosis (map05418); Growth hormone synthesis, secretion and action (map04935); Hepatitis B (map05161); Human immunodeficiency virus 1 infection (map05170); Human T-cell leukemia virus 1 infection (map05166); IL-17 signaling pathway (map04657); Kaposi sarcoma-associated herpesvirus infection (map05167); Leishmaniasis (map05140); Lipid and atherosclerosis (map05417); MAPK signaling pathway (map04010); Measles (map05162); Non-alcoholic fatty liver disease (map04932); Osteoclast differentiation (map04380); Oxytocin signaling pathway (map04921); Parathyroid hormone synthesis, secretion and action (map04928); Pathogenic Escherichia coli infection (map05130); PD-L1 expression and PD-1 checkpoint pathway in cancer (map05235); Pertussis (map05133); Prolactin signaling pathway (map04917); Relaxin signaling pathway (map04926); Rheumatoid arthritis (map05323); Salmonella infection (map05132); T cell receptor signaling pathway (map04660); Th1 and Th2 cell differentiation (map04658); Th17 cell differentiation (map04659); TNF signaling pathway (map04668); Toll-like receptor signaling pathway (map04620); Yersinia infection (map05135)

Associated metabolites:
TGF-beta

Gene Ontology:
Biological process: response to drug; response to cold; cellular response to calcium ion; aging; response to lipopolysaccharide; inflammatory response; cellular response to cadmium ion; cellular response to reactive oxygen species; response to cAMP; cellular response to extracellular stimulus; nervous system development; positive regulation of transcription, DNA-dependent; response to corticosterone stimulus; response to toxin; transcription from RNA polymerase II promoter; cellular response to hormone stimulus; response to light stimulus; DNA methylation; positive regulation of osteoclast differentiation; female pregnancy; response to progesterone stimulus; regulation of transcription from RNA polymerase II promoter; positive regulation of transcription from RNA polymerase II promoter; cytokine-mediated signaling pathway; transforming growth factor beta receptor signaling pathway; regulation of sequence-specific DNA binding transcription factor activity; response to gravity; sleep; positive regulation of neuron death; positive regulation of pri-miRNA transcription by RNA polymerase II; response to immobilization stress; skeletal muscle cell differentiation; response to muscle stretch; SMAD protein signal transduction; Fc-epsilon receptor signaling pathway; conditioned taste aversion
Cellular component: cytosol; endoplasmic reticulum; nucleus; membrane; nucleoplasm; neuron projection; chromatin; protein-DNA complex; transcription factor AP-1 complex
Molecular function: chromatin binding; RNA polymerase II activating transcription factor binding; sequence-specific DNA binding transcription factor activity; RNA polymerase II core promoter proximal region sequence-specific DNA binding; transcription factor binding; protein-containing complex binding; DNA-binding transcription factor activity, RNA polymerase II-specific; DNA-binding transcription activator activity, RNA polymerase II-specific; sequence-specific double-stranded DNA binding; transcription regulatory region sequence-specific DNA binding; R-SMAD binding; RNA polymerase II core promoter sequence-specific DNA binding

References:
PMID 14702039, PMID 15489334, PMID 19690332, PMID 12508121, PMID 7816143, PMID 6574479, PMID 1658710, PMID 2516827, PMID 2511004, PMID 7588633, PMID 16055710, PMID 17709345, PMID 28112733, PMID 25218447, PMID 25772364, PMID 9732876, PMID 12134156, PMID 17160021, PMID 22105363